Organism: Homo sapiens
Source: UniProt keyword, keyword

Members (126):
- ABCB8, ATP12A, ATP1A1, ATP1A2, ATP1A3, ATP1A4, ATP1B1, ATP1B2, ATP1B3, ATP4A, ATP4B, CCDC51, FXYD1, FXYD2, FXYD3, FXYD4, FXYD5, FXYD6, FXYD7, HCN1, HCN2, HCN3, HCN4, KCNA1, KCNA10, KCNA2, KCNA3, KCNA4, KCNA5, KCNA6, KCNA7, KCNAB1, KCNAB2, KCNAB3, KCNB1, KCNB2, KCNC1, KCNC2, KCNC3, KCNC4, KCND1, KCND2, KCND3, KCNE1, KCNE2, KCNE3, KCNE4, KCNF1, KCNG1, KCNG2
- KCNG3, KCNG4, KCNH1, KCNH2, KCNH3, KCNH4, KCNH5, KCNH6, KCNH7, KCNH8, KCNIP1, KCNIP2, KCNIP3, KCNIP4, KCNJ1, KCNJ10, KCNJ11, KCNJ12, KCNJ13, KCNJ14, KCNJ15, KCNJ16, KCNJ18, KCNJ2, KCNJ3, KCNJ4, KCNJ5, KCNJ6, KCNJ8, KCNJ9, KCNK1, KCNK10, KCNK12, KCNK13, KCNK15, KCNK16, KCNK17, KCNK18, KCNK2, KCNK3, KCNK4, KCNK5, KCNK6, KCNK7, KCNK9, KCNMA1, KCNQ1, KCNQ2, KCNQ3, KCNQ4
- KCNQ5, KCNS1, KCNS2, KCNS3, KCNT1, KCNT2, KCNU1, KCNV1, KCNV2, LETM1, PKD2, SLC12A1, SLC12A2, SLC12A4, SLC12A5, SLC12A6, SLC12A7, SLC12A8, SLC24A2, SLC24A3, SLC24A4, SLC24A5, SLC9A7, TMEM175, TMEM38A, TMEM38B

Category: Potassium transport